Trifluralin
Homo sapiens, Comparative Toxicogenomics Database, MeSH D014274

Trifluralin results in increased activity of protein:
- NR1I3 (PMID 28927721)

Interactions in context:
- Trifluralin inhibits the reaction [[6-fluorotestosterone co-treated with Norgestrel] binds to and results in increased activity of AR protein] (PMID 33049310)
- CYP2B6 protein results in increased metabolism of and results in decreased susceptibility to Trifluralin (PMID 15853388)
- Trifluralin binds to and results in increased activity of ESR1 protein (PMID 33049310)
- Trifluralin binds to and results in increased activity of ESR2 protein (PMID 33049310)
- Trifluralin binds to and results in increased activity of NR1I2 protein (PMID 21115097, 33049310)
- Trifluralin binds to and results in increased activity of PPARG protein (PMID 33049310)

Effects on cell and tissue processes:
- Trifluralin inhibits the reaction [Testosterone results in increased androgen receptor signaling pathway] (PMID 19368227)
- Trifluralin affects telomere maintenance, in Mouth Mucosa (PMID 23774483)
